Organism: Buchnera aphidicola subsp. Acyrthosiphon pisum (strain 5A)

Sub-pathway: L-tryptophan from chorismate
Step 2 of 5: Anthranilate phosphoribosyltransferase, gene trpD (BUAP5A_275), UniProt B8D972, EC 2.4.2.18
  N-(5-phospho-beta-D-ribosyl)anthranilate + diphosphate = 5-phospho-alpha-D-ribose 1-diphosphate + anthranilate [RHEA:11768]
  Cofactors: Mg(2+)
  Evidence for the pathway: by sequence model
Step 5 of 5: Tryptophan synthase alpha chain, gene trpA (BUAP5A_272), UniProt B8D970, EC 4.2.1.20
  (1S,2R)-1-C-(indol-3-yl)glycerol 3-phosphate + L-serine = D-glyceraldehyde 3-phosphate + L-tryptophan + H2O [RHEA:10532]
  Function: The alpha subunit is responsible for the aldol cleavage of indoleglycerol phosphate to indole and glyceraldehyde 3-phosphate.
  Evidence for the pathway: by sequence model

Pathway: L-tryptophan biosynthesis (amino-acid biosynthesis) in Buchnera aphidicola subsp. Acyrthosiphon pisum (strain 5A).
